Compound: N6-Acyl-L-lysine
KEGG compound C02444

Properties
  Formula: C7H13N2O3R

Reactions
  N6-Acyl-L-lysine + H2O <=> Carboxylate + L-Lysine (R00545, EC 3.5.1.17)

Comment
  Generic compound in reaction hierarchy

Cross-references
  PubChem: 5466
  NIKKAJI: J206.006J
